Subunit: LYPD3
Organism: Homo sapiens

Complexes listed under this subunit:
1. LYPD3 x2 [PDB; PDB:6iom]